Organism: Homo sapiens
Source: PhosphoSitePlus regulatory sites

Modified sites with a known effect (1):
- S2 phosphorylation: ______MsRRKQGNP | function: molecular association, regulation | process: transcription, induced | protein binding: MTA3 (disrupted); MTA1 (disrupted) | note: no effect on SUMOylation | PMID 27161321

Protein: BCL11B (BCL11 transcription factor B)
Protein type: C2H2-type zinc finger protein; Nuclear receptor co-regulator; Transcription regulation
UniProt: Q9C0K0
